(R)-beta-lysine (cpd25938) in ModelSEED biochemistry

formula C6H15N2O2, charge 1, mass 146.0; SMILES [NH3+]CCC[C@@H]([NH3+])CC(=O)[O-]; InChIKey QKEWQOJCHPFEAF-RXMQYKEDSA-O

Synonyms: (3R)-3,6-diazaniumylhexanoate; 3,6-diaminohexanoate; D-beta-lysine; D-beta-lysine(1+)

MetaCyc CPD0-1032; ChEBI 84138

Formed in:
- L-Lysine <=> (R)-beta-lysine (rxn26135, EC 5.4.3.-)
Consumed in:
- ATP + (R)-beta-lysine + EG12099-MONOMER <=> PPi + AMP + MONOMER0-4200 (rxn28773)
- ATP + BCCP-monomers + (R)-beta-lysine <=> PPi + AMP + H+ + EF-P-lysyl-lysine (rxn41031)
- ATP + BCCP-monomers + (R)-beta-lysine <=> PPi + AMP + H+ + a [elongation-Factor-P]-N6-(beta-lysyl)-L-lysine (rxn58222)